Organism: Homo sapiens

Regulation collected from pathway and interaction resources:
Binding partners, no direction known: SDCCAG8 [HINT, IntAct; PMID 27224062, 33961781]

Intercellular roles and location: intracellular

Target: RABEP2
Identifier: Q9H5N1
Protein name: Rab GTPase-binding effector protein 2